Curated chemical-gene interactions, Comparative Toxicogenomics Database
Organism: Rattus norvegicus

Effects on cell and tissue processes:
- the compound inhibits the reaction [Croton Oil results in increased endopeptidase activity], in Ear (PMID 19422381)
- the compound inhibits the reaction [Croton Oil results in increased leukocyte migration involved in inflammatory response], in Ear (PMID 19422381)

Compound: R-1,1,1-trifluoro-4-(5-fluoro-2,3-dihydrobenzofuran-7-yl)-4-methyl-2-(((2-methyl-5-quinolyl)amino)methyl)pentan-2-ol (MeSH C546413)
